Transport systems of one family in the Transporter Classification Database (β-Barrel Porins).

AvrE (DspE) of 1838 aas and a beta (β) structure after secretion from the bacteriial cytoplasm via a type III protein secretion system (TC# 3.A.6) into the host cell and insertion into the plasma membrane of the plant cell where it transports metabolites, water and small molecules such as fluorescene dyes (Nomura et al. 2023). DspE in Xenopus oocytes resulted in inward and outward currents, permeability to water and osmolarity-dependent oocyte swelling and bursting. Liposome reconstitution confirmed that the DspE channel alone is sufficient to allow the passage of small molecules such as fluorescein dye. Targeted screening of chemical blockers based on the predicted pore size (15-20 Å) of the DspE channel identified polyamidoamine dendrimers as inhibitors of the DspE/AvrE channels. Notably, polyamidoamines broadly inhibit AvrE and DspE virulence activities in Xenopus oocytes and during E. amylovora and P. syringae infections.
  Example: AvrE of Erwinia amylovora
  Substrates: water, fluorescein

AvrE of 1795 aas with a beta (β) structure; it inserts into the plant cell membrane after secretion from the bacterium via the type III secretion system (TC# 3.A.6) to form pores (Nomura et al. 2023).
  Example: AvrE of Pseudomonas syringae
  Substrates: water

AvrE-family type 3 secretion system effector of 1625 aas.
  Example: AvrE homolog of Dickeya chrysanthemi (Pectobacterium chrysanthemi)
  Substrates: water

AvrE-family type 3 secretion system effector of 1839 aa
  Example: AvrE of Mixta calida

DspE-family type 3 secretion system effector of 1829 aas.
  Example: DspE of Pantoea agglomerans pv. gypsophilae (Erwinia herbicola)

AvrE-family type 3 secretion system effector of 1829 aa
  Example: AvrE homolog of Brenneria goodwinii

Type III effector protein AvrE1 of 1437 aa
  Example: AvrE of Pseudomonas orientalis

AvrE-family type 3 secretion system effector of 1889 aa
  Example: AvrE homolog of Pseudomonas quasicaspiana

Averulence protein, DspE of 1614 aas.
  Example: Pectobacterium atrosepticum (strain SCRI 1043 / ATCC BAA-672) (Erwinia carotovora subsp. atroseptica) [DspE (DspA) of Pectobacterium atrosepticum (Erwinia carotovora subsp. atroseptica)]

This is The AvrE/DspE Porin (A/D-P) Family (TC 1.B.165).